cax1 (ZFIN:ZDB-GENE-030131-3044)
Organism: Danio rerio
Type: Gene Ontology causal activity model

Annotated activities:
- cax1 acts causally upstream of or within calcium ion transport [direct assay: PMID 20578725]
- cax1 acts causally upstream of or within neural crest cell development [mutant phenotype: PMID 20578725]
Other statements:
- cax1 (located in endomembrane system) [direct assay: PMID 20578725]